Organism: Klebsiella pneumoniae

Member: FeMo cofactor biosynthesis protein NifB, gene nifB, UniProt P10390, EC 4.-.-.-
  Cofactors: [4Fe-4S] cluster
  Function: Involved in the biosynthesis of the iron-molybdenum cofactor (FeMo-co or M-cluster) found in the dinitrogenase enzyme of the nitrogenase complex in nitrogen-fixing microorganisms. NifB catalyzes the crucial step of radical SAM-dependent carbide insertion that occurs concomitant with the insertion of a 9th sulfur and the rearrangement/coupling of two [4Fe-4S] clusters into a [8Fe-9S-C] cluster, the precursor to the M-cluster.
  Evidence for the pathway: by similarity
Member: Nitrogenase iron-molybdenum cofactor biosynthesis protein NifE, gene nifE, UniProt P08737
  Function: This protein may play a role in the biosynthesis of the prosthetic group of nitrogenase (FeMo cofactor).
Member: Nitrogenase iron-molybdenum cofactor biosynthesis protein NifN, gene nifN, UniProt P08738
  Function: This protein may play a role in the biosynthesis of the prosthetic group of nitrogenase (FeMo cofactor).

Pathway: Fe-Mo cofactor biosynthesis (cofactor biosynthesis) in Klebsiella pneumoniae.
